The model of apoptosis signaling induced by the combination of adenovirus 5 early region 1A (E1A) and suberoylanilide hydroxamic acid (SAHA)
Adenovirus 5 E1A enhances histone deacetylase inhibitors-induced apoptosis through Egr-1-mediated Bim upregulation. H Yamaguchi, et al. Oncogene. ;29(41):5619-5629. PMC2955174, F7

The model of apoptosis signaling induced by the combination of adenovirus 5 early region 1A (E1A) and suberoylanilide hydroxamic acid (SAHA). E1A upregulates Bim expression through Egr-1 pathway, whereas SAHA upregulates Bim, as well as Egr-1 expression by enhancing its promoter acetylation. Bcl-XL is downregulated by SAHA. The alterations of Bim and Bcl-XL expression contribute to Bax activation, cytochrome c release and subsequent caspase activation.

Candidate Homo sapiens genes, from OCR of the figure and alias matching: BCL2L11, BAX, BCL2L1, EGR1
